Organism: Staphylococcus aureus (strain N315)

Sub-pathway: CTP from cytidine
Step 1 of 3: Uridine kinase, gene udk (SA1439), UniProt P67411, EC 2.7.1.48
  uridine + ATP = UMP + ADP + H(+) [RHEA:16825]
  cytidine + ATP = CMP + ADP + H(+) [RHEA:24674]
  Location: Cytoplasm
  Evidence for the pathway: by sequence model

Pathway: CTP biosynthesis via salvage pathway (pyrimidine metabolism) in Staphylococcus aureus (strain N315).
